Multifaceted Role of Autophagy in Endometrium Homeostasis and Disease
The Multifaceted Role of Autophagy in Endometrium Homeostasis and Disease. Pooja Popli, et al. Reprod Sci. ;29(4):1054-1067. PMC9423733, F1

Autophagy pathway and its components. Autophagy is a multistage process involving six major steps: initiation/nucleation, elongation, closure/maturation, fusion, and degradation. Upon induction, the ULK1 complex comprises of serine/threonine protein kinases ULK1 and ULK2, ATG13, FIP200/RB1CC1, and ATG101-phosphorylates multiple substrates, including components of the phosphoinositide 3-kinase (PI3K) III nucleation complex to promote phagophore nucleation. The PI3K III complex comprises of VPS34, VPS15, beclin 1, ATG14L, and AMBRA1 protein. For the elongation step, expansion of phagophore required two ubiquitin-like conjugation systems, ATG12-ATG5-ATG16L and LC3 conjugation system. The conversion of cytosolic LC3-I into membrane-bound LC3-II is indicative of autophagy induction and autophagosome formation. Once completed, the autophagosome then fuses with a lysosome to form an autolysosome, in which the sequestered cytoplasmic material and cargos are degraded by lysosomal hydrolases into amino acids and macromolecules and eventually released for recycling into the cells

Automatic matches of the figure's words to Homo sapiens gene names (unchecked): ULK1, ULK2, ATG13, ATG101, AMBRA1, ATG3, ATG7, ATG12, ATG5, ATG10
Automatic matches of the figure's words to Mus musculus gene names (unchecked): Ulk1, Ulk2, Atg13, Atg101, Ambra1, Atg3, Atg7, Atg12, Atg5, Atg10
